Reaction: UDPglucose + Geranyl glucoside <-> UDP + Geranyl diglucoside (SABIO-RK)

Vitis vinifera: Hexosyltransferases (EC 2.4.1).
  UDPglucose + Geranyl glucoside => UDP + Geranyl diglucoside; recombinant; pH 8, 30 °C; concentration(Geranyl glucoside) 1e-05 to 0.003 M, Km(Geranyl glucoside) 0.0003316 ± 6.315e-05 M, kcat/Km(Geranyl glucoside) 30 M^-1 s^-1, kcat 0.01 ± 0 s^-1, concentration(UDPglucose) 0.0005 M